1,2,3,7,8-pentachlorodibenzo-p-dioxin
Salmo salar, Comparative Toxicogenomics Database, MeSH C051452

1,2,3,7,8-pentachlorodibenzo-p-dioxin results in increased expression of mRNA:
- CYP1A (PMID 19607907)
